Murein Biosynthesis in Shigella flexneri 2a str. 2457T
Subsystem of iS_1188, a genome-scale metabolic model of Shigella flexneri 2a str. 2457T. It holds 15 reactions and 7 genes.

- 2 Undecaprenyl-diphospho-N-acetylmuramoyl-(N-acetylglucosamine)-L-ala-D-glu-meso-2,6-diaminopimeloyl-D-ala-D-ala [cytosol] => 2 H+ [cytosol] + Two linked disacharide pentapeptide murein units (uncrosslinked, middle of chain) [periplasm] + 2 Undecaprenyl diphosphate [cytosol]. Murein polymerizing transglycosylase, encoded by (mrcA [S4348] and mviN [S1153]) or (mrcB [S0144] and mviN [S1153]).
- Two linked disacharide pentapeptide murein units (uncrosslinked, middle of chain) => D-Alanine + Two disacharide linked murein units, pentapeptide crosslinked tetrapeptide (A2pm->D-ala) (middle of chain) in the periplasm. Murein crosslinking transpeptidase 1A:(A2pm->D-ala) (periplasm), encoded by ftsI [S0083] or mrdA [S0668] or mrcB [S0144] or mrcA [S4348].
- H2O + Two disacharide linked murein units, pentapeptide crosslinked tetrapeptide (A2pm->D-ala) (middle of chain) => D-Alanine + Two disacharide linked murein units, tetrapeptide corsslinked tetrapeptide (A2pm->D-ala) (middle of chain) in the periplasm. Murein D,D-carboxypeptidase (murein5px4p) (periplasm) (EC 3.4.16.4), encoded by dacA [S0671] or dacB [S3440].
- H2O + Two disacharide linked murein units, pentapeptide crosslinked tetrapeptide (A2pm->D-ala) (middle of chain) => D-Alanyl-D-alanine + Two disacharide linked murein units, tripeptide crosslinked tetrapeptide (A2pm->D-ala) (middle of chain) in the periplasm. Murein L,D-carboxypeptidase (murein5px4p) (periplasm) (EC 3.4.17.13), no gene assigned.
- Two linked disacharide pentapeptide murein units (uncrosslinked, middle of chain) => D-Alanyl-D-alanine + Two disacharide linked murein units, pentapeptide corsslinked tripeptide (A2pm->A2pm) (middle of chain) in the periplasm. Murein crosslinking transpeptidase 1B:(A2pm->A2pm) (periplasm), encoded by mrcB [S0144] or mrcA [S4348].
- H2O + Two disacharide linked murein units, pentapeptide corsslinked tripeptide (A2pm->A2pm) (middle of chain) => D-Alanyl-D-alanine + Two disacharide linked murein units, tripeptide crosslinked tripeptide (A2pm->A2pm) (middle of chain) in the periplasm. Murein L,D-carboxypeptidase (murein5px3p) (periplasm) (EC 3.4.17.13), no gene assigned.
- H2O + Two linked disacharide pentapeptide murein units (uncrosslinked, middle of chain) => D-Alanine + Two linked disacharide pentapeptide and tetrapeptide murein units (uncrosslinked, middle of chain) in the periplasm. Murein D,D-carboxypeptidase (murein5p5p) (periplasm) (EC 3.4.16.4), encoded by dacA [S0671] or dacB [S3440].
- H2O + Two linked disacharide pentapeptide and tetrapeptide murein units (uncrosslinked, middle of chain) => D-Alanine + Two linked disacharide tetrapeptide murein units (uncrosslinked, middle of chain) in the periplasm. Murein D,D-carboxypeptidase (murein5p4p) (periplasm) (EC 3.4.16.4), encoded by dacA [S0671] or dacB [S3440].
- H2O + Two linked disacharide tetrapeptide murein units (uncrosslinked, middle of chain) => D-Alanine + Two linked disacharide tetrapeptide and tripeptide murein units (uncrosslinked, middle of chain) in the periplasm. Murein L,D-carboxypeptidase (murein4p4p) (periplasm) (EC 3.4.17.13), no gene assigned.
- H2O + Two linked disacharide tetrapeptide and tripeptide murein units (uncrosslinked, middle of chain) => D-Alanine + Two linked disacharide tripeptide murein units (uncrosslinked, middle of chain) in the periplasm. Murein L,D-carboxypeptidase (murein4p3p) (periplasm) (EC 3.4.17.13), no gene assigned.
- H2O + Two linked disacharide pentapeptide murein units (uncrosslinked, middle of chain) => D-Alanyl-D-alanine + Two linked disacharide pentapeptide and tripeptide murein units (uncrosslinked, middle of chain) in the periplasm. Murein L,D-carboxypeptidase (murein5p5p) (periplasm) (EC 3.4.17.13), no gene assigned.
- H2O + Two linked disacharide pentapeptide and tripeptide murein units (uncrosslinked, middle of chain) => D-Alanine + Two linked disacharide tetrapeptide and tripeptide murein units (uncrosslinked, middle of chain) in the periplasm. Murein D,D-carboxypeptidase (murein5p3p) (periplasm) (EC 3.4.16.4), encoded by dacA [S0671] or dacB [S3440].
- Two linked disacharide pentapeptide murein units (uncrosslinked, middle of chain) [periplasm] + Undecaprenyl-diphospho-N-acetylmuramoyl-(N-acetylglucosamine)-L-ala-D-glu-meso-2,6-diaminopimeloyl-D-ala-D-ala [cytosol] => H+ [cytosol] + Three linked disacharide pentapeptide murein units (uncrosslinked, middle of chain) [periplasm] + Undecaprenyl diphosphate [cytosol]. Murein polymerizing transglycosylase 2 (three linked units), encoded by (mrcA [S4348] and mviN [S1153]) or (mrcB [S0144] and mviN [S1153]).
- Three linked disacharide pentapeptide murein units (uncrosslinked, middle of chain) => 2 D-Alanine + Three disacharide linked murein units (pentapeptide crosslinked tetrapeptide (A2pm->D-ala) tetrapeptide corsslinked tetrapeptide (A2pm->D-ala)) (middle of chain) in the periplasm. Murein crosslinking transpeptidase 1A:(A2pm->D-ala) (periplasm), encoded by ftsI [S0083] or mrdA [S0668] or mrcA [S4348] or mrcB [S0144].
- H2O + Three disacharide linked murein units (pentapeptide crosslinked tetrapeptide (A2pm->D-ala) tetrapeptide corsslinked tetrapeptide (A2pm->D-ala)) (middle of chain) => D-Alanine + Three disacharide linked murein units (tetrapeptide crosslinked tetrapeptide (A2pm->D-ala) & tetrapeptide corsslinked tetrapeptide (A2pm->D-ala)) (middle of chain) in the periplasm. Murein D,D-carboxypeptidase (murein5px4px4p) (periplasm) (EC 3.4.16.4), encoded by dacA [S0671] or dacB [S3440].

Genes: ftsI, mrdA, mrcB, mrcA, dacA, dacB, mviN